Complex: PRLR complex, long/short form (LF/S1a)
Species: Homo sapiens
Database: CORUM
Description: The process of receptor dimerization can be either constitutive or ligand dependent. The receptor dimer appears in variant (alternatively spliced) forms: as heterodimer long form (LF, 622 aa) - short form (SF) S1a (376 aa) or S1b (288 aa) and homodimers LF - LF, SF - SF. The LF and both SFs of the hPRLR formed homodimers under nonreducing conditions, independently of PRL, but formed only monomers under reducing conditions. Although SF homodimers and their heterodimers with LF mediate JAK2 activation, the SF heterodimer partner lacks cytoplasmic sequences essential for activation of the JAK2/signal transducer and activator of transcription 5 pathway. This prevents the heterodimeric LF from mediating activation of PRL-induced genes (PMID: 16556730). PRLR (long form, LF, 622 aa) = splice variant/isoform; PRLR (short from 1a, S1a, 376 aa) is a splice variant/isoform of PRLR;
Functions: prolactin receptor activity; prolactin receptor binding; cell surface; activation of Janus kinase activity; protein dimerization activity
Cell line: HEK293 cells
Purification: bioluminescence resonance energy transfer; coimmunoprecipitation; far western blotting
Reference: PMID 16556730

Subunits (1):
- PRLR (prolactin receptor): Prolactin receptor; 1 copies
